Glycerophospholipid metabolism in Halalkalibacterium halodurans (strain ATCC BAA-125 / DSM 18197 / FERM 7344 / JCM 9153 / C-125) (Bacillus halodurans)

Class: Membrane lipid metabolism

Member: Glycerol-3-phosphate dehydrogenase [NAD(P)+], gene gpsA (BH1640), UniProt Q9KCD2, EC 1.1.1.94
  dihydroxyacetone phosphate + NADH + H(+) => sn-glycerol 3-phosphate + NAD(+) [RHEA:11092]
  dihydroxyacetone phosphate + NADPH + H(+) => sn-glycerol 3-phosphate + NADP(+) [RHEA:11096]
  Location: Cytoplasm
  Evidence for the pathway: by sequence model
Member: Heptaprenylglyceryl phosphate synthase, gene pcrB (BH0647), UniProt Q9KF39, EC 2.5.1.n9
  sn-glycerol 1-phosphate + all-trans-heptaprenyl diphosphate = 3-heptaprenyl-sn-glycero-1-phosphate + diphosphate [RHEA:33495]
  Cofactors: Mg(2+)
  Function: Prenyltransferase that catalyzes in vivo the transfer of the heptaprenyl moiety of heptaprenyl pyrophosphate (HepPP; 35 carbon atoms) to the C3 hydroxyl of sn-glycerol-1-phosphate (G1P), producing heptaprenylglyceryl phosphate (HepGP). This reaction is an ether-bond-formation step in the biosynthesis of archaea-type G1P-based membrane lipids found in Bacillales.
  Evidence for the pathway: by sequence model
